Pathway figure: Essential elements of auxin signaling and transport in plant cells
Paper: The far side of auxin signaling: fundamental cellular activities and their contribution to a defined growth response in plants. Katarzyna Retzer, et al. Protoplasma. 2014;251(4):731-746. PMC4059964, F1
Text mining of the figure suggests these Homo sapiens genes: TG, KITLG, DYNLL1, PPP6C, DBNL, LAX1, CDKN2A

Caption: Essential elements of auxin signaling and transport in plant cells. Auxin perception by nuclear SCFTIR1/AFB (blue, yellow) triggers ubiquitination and proteasome-mediated degradation of Aux/IAA co-receptors (green). As a result transcriptional repression via TPL (grey) activity and via Aux/IAA-mediated inhibition of ARF transcriptional regulators (red) is relieved. Auxin binding by extracellular ABP1 (lilac) impacts on endocytic protein sorting (see also Fig. ), whereas the role of ER-resident ABP1 is still not known. Cellular uptake of auxin is mediated by AUX1/LAX-type permeases (green) and by selected ABCB-type transporters (pink). Cellular auxin efflux requires PIN- (blue) and ABCB-type (pink) transport proteins. Auxin sequestration between cytoplasm and ER involves activity of PILS and PIN proteins (turquois) lacking the central hydrophilic loop that is characteristic for plasma membrane-resident PINs. Auxin transport proteins are subject to intracellular sorting from the plasma membrane to sorting endosomes (SE)/trans Golgi network (TGN). Recycling from SE/TGN to the plasma membrane involves activity of BFA-sensitive ARF-GEF GNOM, specifically for sorting at the basal cellular domain. PIN sorting and transcytosis is controlled by its phosphorylation status. PID (light green) kinase activity promotes sorting of phosphorylated PINs preferentially to the apical plasma membrane domain, a response that is antagonized by PP6 (purple) phosphatase activity triggering sorting to the basal domain. Apart from protein recycling and transcytosis between plasma membrane domains, PINs are also subject to endocytic sorting via late endosomes/multivesicular bodies into the lytic vacuole for their irreversible degradation. Sorting via this pathway is controlled by ubiquitination of PINs (red circles)
